Module: EHEC pathogenicity signature, Shiga toxin
KEGG module M00363
Class: Signature modules > Gene set > Pathogenicity

## Required orthologs, block by block
1. shiga toxin subunit A (stxA, K11006)
2. shiga toxin subunit B (stxB, K11007)

## Logical definition
K11006 K11007

## Organisms with the complete set
- 14 genomes: Bacteria 14
- Including Escherichia coli O157:H7 EDL933 (EHEC), Escherichia coli O157:H7 Sakai (EHEC), Escherichia coli O157:H7 EC4115 (EHEC), Escherichia coli O157:H7 TW14359 (EHEC), Escherichia coli O157:H7 Xuzhou21 (EHEC), Escherichia coli O111:H- 11128 (EHEC)

## Pathways
- Pathogenic Escherichia coli infection (map05130)
- Shigellosis (map05131)

## References
- Muthing J et al. Shiga toxins, glycosphingolipid diversity, and endothelial cell injury. Thromb Haemost 101:252-64 (2009) doi:10.1160/TH08-05-0317
